5'-fluoro-5'-deoxyadenosine
Homo sapiens, Comparative Toxicogenomics Database, MeSH C514925

5'-fluoro-5'-deoxyadenosine results in increased expression of protein:
- TP53 (PMID 35866996)

Interactions in context:
- 5'-fluoro-5'-deoxyadenosine inhibits the reaction [pifithrin-beta results in decreased expression of TRP53 protein] (PMID 35866996)
- pifithrin-beta inhibits the reaction [5'-fluoro-5'-deoxyadenosine results in increased expression of TRP53 protein] (PMID 35866996)

Effects on cell and tissue processes:
- 5'-fluoro-5'-deoxyadenosine results in increased negative regulation of cell migration, in HT29 Cells (PMID 35866996)
- 5'-fluoro-5'-deoxyadenosine results in increased negative regulation of cell population proliferation, in HCT116 Cells (PMID 35866996)
- 5'-fluoro-5'-deoxyadenosine results in increased negative regulation of cell population proliferation, in HT29 Cells (PMID 35866996)
- pifithrin-beta inhibits the reaction [5'-fluoro-5'-deoxyadenosine results in increased negative regulation of cell population proliferation], in HCT116 Cells (PMID 35866996)
- 5'-fluoro-5'-deoxyadenosine results in increased negative regulation of G1/S transition of mitotic cell cycle, in HT29 Cells (PMID 35866996)
- 5'-fluoro-5'-deoxyadenosine results in increased negative regulation of G1/S transition of mitotic cell cycle, in HCT116 Cells (PMID 35866996)
- 5'-fluoro-5'-deoxyadenosine results in increased positive regulation of apoptotic process, in HT29 Cells (PMID 35866996)
- 5'-fluoro-5'-deoxyadenosine results in increased positive regulation of apoptotic process, in HCT116 Cells (PMID 35866996)
